A biochemical reaction

[Equation]
Geranylgeranyl diphosphate <=> (-)-Kolavenyl diphosphate

[Compounds]
* Geranylgeranyl diphosphate (C00353, C20H36O7P2)
* (-)-Kolavenyl diphosphate (C21735)

[Pathways]
* Diterpenoid biosynthesis (map00904)
* Biosynthesis of secondary metabolites (map01110)

The reaction described above: (-)-kolavenyl-diphosphate lyase (ring-opening)
KEGG reaction R11869

[Enzymes]
* (-)-kolavenyl diphosphate synthase (EC 5.5.1.28)

[Orthologs]
* (-)-kolavenyl diphosphate synthase (K22948)

[Cross-references]
* RHEA: 54687
